pinocembrin C-glucosylation

Organisms with evidence: Oryza sativa, Fagopyrum esculentum, Citrus japonica
Source: MetaCyc

Identifier: PWY-7189
Synonyms: C-glucosylchrysin biosynthesis
Pathway class: Flavone Biosynthesis
Linked pathways: (2S)-pinocembrin -> pinobanksin biosynthesis
Expected taxonomic range: Viridiplantae
Expected taxonomic range: Viridiplantae

Steps:
1. (2S)-pinocembrin + a reduced [NADPH-hemoprotein reductase] + oxygen => 2,5,7-trihydroxyflavanone + an oxidized [NADPH-hemoprotein reductase] + H2O (EC 1.14.14.162; RXN-14083)
   enzyme: pinocembrin 2-hydroxylase [Oryza sativa], encoded by CYP93G2 (Os06g0102100)
2. 2,5,7-trihydroxyflavanone + H+ <=> 1-phenyl-3-(2,4,6-trihydroxyphenyl)propane-1,3-dione (RXN-14084; spontaneous)
3. UDP-α-D-glucose + 1-phenyl-3-(2,4,6-trihydroxyphenyl)propane-1,3-dione => 1-phenyl-3-(3-C-glucosyl-2,4,6-trihydroxyphenyl)propane-1,3-dione + UDP + H+ (EC 2.4.1.360; RXN-14085)
   enzyme: 1-phenyl-3-(2,4,6-trihydroxyphenyl)propane-1,3-dione 3-C-glucosyltransferase [Fagopyrum esculentum], encoded by UGT708C1 (A0A0A1HA03); activated by Al3+
   enzyme: 2,5,7-trihydroxyflavanone dibenzoylmethane tautomer 3-C-glucosyltransferase [Oryza sativa], encoded by CGT (Pi2_C101A51.16)
   enzyme: 1-phenyl-3-(2,4,6-trihydroxyphenyl)propane-1,3-dione 3-C-glucosyltransferase, gene not recorded (protein flavonoid C-glucosyltransferase)
   enzyme: 2,5,7-trihydroxyflavanone dibenzoylmethane tautomer 3-C-glucosyltransferase [Citrus japonica], encoded by CGT
4. 1-phenyl-3-(3-C-glucosyl-2,4,6-trihydroxyphenyl)propane-1,3-dione => 8-C-glucosyl chrysin + H2O (EC 4.2.1.M14; RXN-14087)
   no enzyme is linked to this step in the database
5. 1-phenyl-3-(3-C-glucosyl-2,4,6-trihydroxyphenyl)propane-1,3-dione => H+ + 6-C-glucosyl chrysin + H2O (EC 4.2.1.M14; RXN-14088)
   enzyme: 2,5,7-trihydroxyflavanone 6C-glucoside dehydratase, gene not recorded (protein 2-hydroxyflavanone-C-glucoside dehydratase)
   follows step 3

Genes (3): CYP93G2, UGT708C1, CGT
